A KEGG ortholog group

[Reactions catalysed]
2-Oxocyclohexane-1-carbonyl-CoA + H2O <=> Pimeloyl-CoA (R05592)

[Pathways]
Benzoate degradation (map00362)
Metabolic pathways (map01100)
Microbial metabolism in diverse environments (map01120)
Degradation of aromatic compounds (map01220)

[Modules]
Benzoate degradation, cyclohexanecarboxylic acid =>pimeloyl-CoA (M00540)

Name of this ortholog: 2-ketocyclohexanecarboxyl-CoA hydrolase
KEGG ortholog K07536
Symbol: badI
EC: 3.1.2.-

[Cross-references]
GO: 0018737

[References]
Pelletier DA and Harwood CS. 2-Hydroxycyclohexanecarboxyl coenzyme A dehydrogenase, an enzyme characteristic of the anaerobic benzoate degradation pathway used by Rhodopseudomonas palustris. J Bacteriol 182:2753-60 (2000) doi:10.1128/JB.182.10.2753-2760.2000
Hirakawa H et al. BadR and BadM Proteins Transcriptionally Regulate Two Operons Needed for Anaerobic Benzoate Degradation by Rhodopseudomonas palustris. Appl Environ Microbiol 81:4253-62 (2015) doi:10.1128/AEM.00377-15
